Pathway figure: Biological Functionalization of Drug Delivery Carriers to Bypass Size Restrictions of Receptor-Mediated Endocytosis Independently from Receptor Targeting
Paper: Biological Functionalization of Drug Delivery Carriers to Bypass Size Restrictions of Receptor-Mediated Endocytosis Independently from Receptor Targeting. Maria Ansar, et al. ACS Nano. ;7(12):10597-10611. PMC3901850, F10
Candidate Homo sapiens genes, from OCR of the figure and alias matching: ACTG2, ACTC1, ACTB, CLTC, DDX53, ACTG1, CLTA, ACTA2, M6PR, ACTA1, ICAM1, CLTB

Caption: ICAM-1-targeted nano- and micro-carriers are both efficiently internalized by cells due to sphingomyelinase (SMase)-dependent generation of ceramide at carrier-binding sites on the plasmalemma, which is associated with CAM-mediated endocytosis (left panel). Ceramide improves carrier engulfment and membrane invagination, and acts as a second messenger toward actin re-organization, helping in endocytosis. In contrast, targeting drug carriers to receptors associated with more size-restrictive pathways, e.g., clathrin-associated M6PR, often enables intracellular transport of nano- but not micro-carriers (middle panel). Surface-functionalization of said carriers with elements mimicking the CAM-mediated pathway, namely exogenous SMases (such as NSM in this study), does not impact binding but supplies ceramide and actin re-organization, improving endocytosis of nano- and micro-carriers even when targeted to receptors different from ICAM-1 (right panel).
